Curated chemical-gene interactions, Comparative Toxicogenomics Database
Organism: Homo sapiens

The compound results in decreased activity of protein:
- TOP2A (PMID 27682608)

Effects on cell and tissue processes:
- [the compound co-treated with Estradiol] results in decreased alkaline phosphatase activity, in Uterus, Cell Line, Tumor (PMID 39358629)

Compound: altertoxin I (MeSH C050233)
